MNXR119329: reaction in the MetaNetX namespace

Reaction: UDP-2-acetamido-4-amino-2,4,6-trideoxy-alpha-D-galactose + di-trans,octa-cis-undecaprenyl phosphate = UMP + 2-acetamido-4-amino-2,4,6-trideoxy-alpha-D-galactosyl-diphospho-ditrans,octacis-undecaprenol
Mass and charge balanced.
Compounds:
- UDP-2-acetamido-4-amino-2,4,6-trideoxy-alpha-D-galactose (MNXM1100749; chebi:232291), C17H27N4O15P2, charge -1, SMILES CC(=O)N[C@H]1[C@@H](OP(=O)([O-])OP(=O)([O-])OC[C@H]2O[C@@H](N3C=CC(=O)NC3=O)[C@H](O)[C@@H]2O)O[C@H](C)[C@H]([NH3+])[C@@H]1O
- di-trans,octa-cis-undecaprenyl phosphate (MNXM1372532; chebi:60392), C55H89O4P, charge -2, SMILES CC(C)=CCC/C(C)=C/CC/C(C)=C/CC/C(C)=C\CC/C(C)=C\CC/C(C)=C\CC/C(C)=C\CC/C(C)=C\CC/C(C)=C\CC/C(C)=C\CC/C(C)=C\COP(=O)([O-])[O-]
- UMP (MNXM1104823; chebi:57865), C9H11N2O9P, charge -2, SMILES O=C1C=CN([C@@H]2O[C@H](COP(=O)([O-])[O-])[C@@H](O)[C@H]2O)C(=O)N1
- 2-acetamido-4-amino-2,4,6-trideoxy-alpha-D-galactosyl-diphospho-ditrans,octacis-undecaprenol (MNXM148959; metacycM:CPD-16607), C63H105N2O10P2, charge -1, SMILES CC(=O)N[C@H]1[C@@H](OP(=O)([O-])OP(=O)([O-])OC/C=C(/C)CC/C=C(/C)CC/C=C(/C)CC/C=C(/C)CC/C=C(/C)CC/C=C(/C)CC/C=C(/C)CC/C=C(/C)CC/C=C(\C)CC/C=C(\C)CCC=C(C)C)O[C@H](C)[C@H]([NH3+])[C@@H]1O
EC numbers: 2.7.8

The same reaction in each source database:
- MetaCyc RXN-15377: UDP-2-acetamido-4-amino-2,4,6-trideoxy-alpha-D-galactose + di-trans,octa-cis-undecaprenyl phosphate => 2-acetamido-4-amino-2,4,6-trideoxy-alpha-D-galactosyl-diphospho-ditrans,octacis-undecaprenol + UMP
- ModelSEED rxn44830: di-trans,poly-cis-Undecaprenyl phosphate + UDP-2-acetamido-4-amino-2,4,6-trideoxy-alpha-D-galactose = UMP + 2-acetamido-4-amino-2,4,6-trideoxy-alpha-D-galactosyl-diphospho-ditrans,octacis-undecaprenol
